EC 3.1.3.24: sucrose-phosphate phosphatase (BRENDA)
Reaction: sucrose 6F-phosphate + H2O = sucrose + phosphate
Class: Hydrolases > Acting on ester bonds > Phosphoric-monoester hydrolases
Synonyms: phosphatase, sucrose, sucrose 6-phosphate hydrolase, sucrose-phosphate hydrolase, sucrose-phosphate phosphohydrolase, sucrose phosphatase, sucrose-6-phosphatase, SPP, Suc-phosphate phosphatase, sucrose-phosphate phosphatase, SPP1, SPP2, sucrose phosphatase 1, CcSP1, sucrose phosphate phosphatase, SPS/SPP, sucrose 6-phosphate phosphohydrolase, Spp3b, MS0909
KEGG pathways: Aminobenzoate degradation; Biosynthesis of secondary metabolites; Glycerolipid metabolism; Microbial metabolism in diverse environments; Starch and sucrose metabolism
MetaCyc pathways: 1,3-propanediol biosynthesis (engineered); sucrose biosynthesis I (from photosynthesis); sucrose biosynthesis II; sucrose biosynthesis III
BRENDA pathways: degradation of aromatic, nitrogen containing compounds

Protein in Saccharum spp.: studied in [Hawker 1975, Hawker 1966, Hawker 1967, Hawker 1971]; hybrid, cultivar NCQ 310 [Hawker 1987]
Natural substrates and products in Saccharum spp.: the enzyme may be a part of the group translocator in the tonoplast [Hawker 1987]
Substrates and products in Saccharum spp.: sucrose 6-phosphate + H2O -> sucrose + phosphate [Hawker 1966]
Metals and ions in Saccharum spp.: Mg2+ [Hawker 1975]; Mg2+ (4fold increase in activity) [Hawker 1966]
Inhibitors (-) in Saccharum spp.: 6-kestose [Hawker 1975, Hawker 1967]; EDTA [Hawker 1975, Hawker 1966, Hawker 1971]; maltose [Hawker 1975, Hawker 1967, Hawker 1971]; melizitose [Hawker 1975, Hawker 1967, Hawker 1971]; sucrose [Hawker 1975, Hawker 1971]; Ammonium molybdate [Hawker 1987]; vanadate (sodium vanadate) [Hawker 1987]; Ca2+ [Hawker 1966]; diphosphate [Hawker 1966]; F- [Hawker 1966]; Mn2+ [Hawker 1966]; phosphate [Hawker 1966]; sucrose (50 mM, 60% loss of activity) [Hawker 1966]; turanose [Hawker 1971]
Localisation in Saccharum spp.: endoplasmic reticulum membrane (bound) [Hawker 1987]; vacuole (the enzyme is not tightly bound to tonoplast) [Hawker 1987]; mitochondrion [Hawker 1966]
Source tissue in Saccharum spp.: root [Hawker 1975, Hawker 1966]; storage tissue [Hawker 1987]; leaf [Hawker 1966, Hawker 1967]; shoot [Hawker 1966]; stem [Hawker 1966, Hawker 1967]
pH optimum in Saccharum spp.: 6.4-6.7 [Hawker 1966]
pH range in Saccharum spp.: 6-8 (pH 6.0: about 20% of maximal activity, pH 8.0: about 45% of maximal activity) [Hawker 1966]
pH stability in Saccharum spp.: 5.2 (20°C, 15 min, 97% loss of activity) [Hawker 1966]
Thermal stability in Saccharum spp.: 20 °C (pH 5.2, 15 min, 97% loss of activity) [Hawker 1966]; 40 °C (10 min, complete loss of activity) [Hawker 1966]; 100 °C (2 min, complete loss of activity) [Hawker 1966]
Storage in Saccharum spp.: -15°C, partially purified enzyme, 50% loss of activity after 7-8 days [Hawker 1975]
Purification in Saccharum spp.: partial [Hawker 1967]
Names used in Saccharum spp.: sucrose phosphatase [Hawker 1975]; sucrose-phosphate phosphohydrolase [Hawker 1975]

Protein in Oryza sativa: studied in [Echeverria 1994, Echeverria 1997, Lunn 2000]
Natural substrates and products in Oryza sativa: sucrose 6-phosphate + H2O -> sucrose + phosphate (final step of sucrose biosynthesis) [Lunn 2000]
Substrates and products in Oryza sativa: no activity towards glucose 1-phosphate [Echeverria 1994]; sucrose 6-phosphate + H2O -> sucrose + phosphate [Echeverria 1994, Echeverria 1997]; no activity with fructose 6-phosphate [Lunn 2000]; sucrose 6-phosphate + H2O -> sucrose + phosphate (highly specific for) [Lunn 2000]
Metals and ions in Oryza sativa: Mg2+ (required) [Echeverria 1994]; Mg2+ (Km: 2.0 mM) [Echeverria 1994]; Mg2+ (highly dependent on, can partially be replaced by Mn2+) [Lunn 2000]; Mn2+ (can partially replace Mg2+, 37% of the activity with Mg2+ at 0.1 mM) [Lunn 2000]
Inhibitors (-) in Oryza sativa: Ammonium molybdate (0.5 mM, 5% inhibition) [Echeverria 1994]; F- (20 mM NaF, complete inhibition, 0.5 mM NaF, 5% inhibition) [Echeverria 1994]; maltose [Echeverria 1994]; phosphate (20 mM, 36% inhibition) [Echeverria 1994]; vanadate (0.5 mM, 55% inhibition) [Echeverria 1994]; EDTA [Lunn 2000]; sucrose (weak competitive inhibition) [Lunn 2000]; Zn2+ [Lunn 2000]
KM in Oryza sativa: 0.065 mM for sucrose 6-phosphate [Echeverria 1994]; 0.065 mM for sucrose 6-phosphate (pH 7.0, 30°C) [Lunn 2000]
Specific activity in Oryza sativa: 1250 µmol/min/mg (purified enzyme) [Lunn 2000]
Source tissue in Oryza sativa: leaf [Echeverria 1994, Echeverria 1997, Lunn 2000]
Subunits in Oryza sativa: dimer (2 * 50000, SDS-PAGE) [Lunn 2000]
Molecular weight in Oryza sativa: 120000 Da (gel filtration) [Echeverria 1994]; 50000 Da (2 * 50000, SDS-PAGE) [Lunn 2000]; 100000 Da (gel filtration) [Lunn 2000]
pH optimum in Oryza sativa: 6.5 [Echeverria 1994]
pH range in Oryza sativa: 5-8 (pH 5.0: about 25% of maximal activity, pH 8.0: about 70% of maximal activity) [Echeverria 1994]
Purification in Oryza sativa: partial [Echeverria 1994]; 25000fold, to homogeneity [Lunn 2000]
Names used in Oryza sativa: SPP [Echeverria 1994, Echeverria 1997, Lunn 2000]; Suc-phosphate phosphatase [Echeverria 1997]

Protein in Daucus carota: studied in [Hawker 1975, Hawker 1966, Hawker 1967]
Substrates and products in Daucus carota: sucrose phosphate + H2O -> sucrose + phosphate [Hawker 1975]; alpha-glycerophosphate + H2O -> glycerol + phosphate (2.5% of the activity with sucrose 6-phosphate) [Hawker 1966]; D-fructose 6-phosphate + H2O -> D-fructose + phosphate (1.9% of the activity with sucrose 6-phosphate) [Hawker 1966]; fructose 1,6-diphosphate + H2O -> ? (1.5% of the activity with sucrose 6-phosphate) [Hawker 1966]; p-nitrophenyl phosphate + H2O -> 4-nitrophenol + phosphate (3.9% of the activity with sucrose phosphate) [Hawker 1966]; phosphoenolpyruvate + H2O -> pyruvate + phosphate (5.0% of the activity with sucrose 6-phosphate) [Hawker 1966]; sucrose 6-phosphate + H2O -> sucrose + phosphate [Hawker 1966]; UDP + H2O -> ? (1.7% of the activity with sucrose 6-phosphate) [Hawker 1966]
Metals and ions in Daucus carota: Mg2+ 5 mM, increase in activity, Km: 0.3 mM [Hawker 1975]; Mn2+ increases activity [Hawker 1975]; Mg2+ (required) [Hawker 1966]
Inhibitors (-) in Daucus carota: 6-kestose [Hawker 1975, Hawker 1967]; EDTA [Hawker 1975, Hawker 1966]; maltose [Hawker 1975, Hawker 1967]; melizitose [Hawker 1975, Hawker 1967]; sucrose [Hawker 1975]; Ca2+ [Hawker 1966]; diphosphate [Hawker 1966]; F- [Hawker 1966]; Mn2+ [Hawker 1966]; phosphate [Hawker 1966]; sucrose (50 mM, 60% loss of activity) [Hawker 1966]
Source tissue in Daucus carota: root [Hawker 1975, Hawker 1966]
pH stability in Daucus carota: 6 unstable below, bovine serum albumin reduces loss of activity [Hawker 1975]
Storage in Daucus carota: -15°C, partially purified enzyme, 50% loss of activity after 7-8 days [Hawker 1975]
Names used in Daucus carota: sucrose phosphatase [Hawker 1975]; sucrose-phosphate phosphohydrolase [Hawker 1975]
KM (mM) in Daucus carota: 0.15 sucrose phosphate [Hawker 1975]
Specific activity (µmol/min/mg) in Daucus carota: 1.433 [Hawker 1975]

Protein in Arabidopsis thaliana: studied in [Maloney 2015]; SPP3B (Q93XN8), SPP2 (Q9SJ66) (SPP3B (Q93XN8): isoform Spp3b) [Albi 2016]
Substrates and products in Arabidopsis thaliana: sucrose 6-phosphate + H2O -> sucrose + phosphate [Albi 2016]
Metals and ions in Arabidopsis thaliana: Mg2+ (maximal activity is observed in the presence of Mg2+) [Albi 2016]; Mg2+ (maximal activity is observed in the presence of Mg2+, optimum concentration 5 mM) [Albi 2016]; Mn2+ (about 30% of the activity with Mg2+) [Albi 2016]; divalent cation is required [Albi 2016]
KM in Arabidopsis thaliana: 0.73 mM for sucrose 6-phosphate (pH 7.0, 37°C) [Albi 2016]; 3.5 mM for sucrose 6-phosphate (pH 7.0, 37°C) [Albi 2016]
kcat in Arabidopsis thaliana: 3.6 s-1 for sucrose 6-phosphate (pH 7.0, 37°C) [Albi 2016]; 67.8 s-1 for sucrose 6-phosphate (pH 7.0, 37°C) [Albi 2016]
kcat/KM in Arabidopsis thaliana: 1 mM-1 s-1 for sucrose 6-phosphate (pH 7.0, 37°C) [Albi 2016]; 92.5 mM-1 s-1 for sucrose 6-phosphate (pH 7.0, 37°C) [Albi 2016]
Function in Arabidopsis thaliana: physiological function (sucrose phosphate synthase and sucrose phosphate phosphatase interact in live cells. A fusion construct between the two genes promotes plant growth in both transgenic Arabidopsis and hybrid poplar) [Maloney 2015]
Source tissue in Arabidopsis thaliana: highest level of expression among the aerial parts of the plant [Albi 2016]
Variants in Arabidopsis thaliana: fusion of the catalytic domain of isoform Spp2 to the C-terminus of the monomeric SPP from Synechocystis sp. the catalytic domain is responsible of protein dimerization [Albi 2016]
Subunits in Arabidopsis thaliana: dimer (2 * 52000, SDS-PAGE) [Albi 2016]
Molecular weight in Arabidopsis thaliana: 90000 Da (gel filtration) [Albi 2016]
Cloning in Arabidopsis thaliana: expression in Escherichia coli [Albi 2016]
Names used in Arabidopsis thaliana: SPP [Maloney 2015]; SPP2 [Albi 2016]; Spp3b [Albi 2016]

Protein in Anabaena sp.: Q93M81 (strain PCC 7120) [Cumino 2001]
Natural substrates and products in Anabaena sp.: sucrose 6-phosphate + H2O -> sucrose + phosphate [Cumino 2001]
Substrates and products in Anabaena sp.: no activity with glucose 1-phosphate, fructose 6-phosphate, fructose 1,6-bisphosphate, glucose 1,6-bisphosphate, and trehalose 6-phosphate [Cumino 2001]
Metals and ions in Anabaena sp.: Mg2+ [Cumino 2001]; Mn2+ [Cumino 2001]
Inhibitors (-) in Anabaena sp.: fluoride (5% inhibition at 2.5 mM) [Cumino 2001]; molybdate (12% inhibition at 2.5 mM) [Cumino 2001]; sucrose (weak competitive product inhibition) [Cumino 2001]; vanadate (50% inhibition at 2.5 mM) [Cumino 2001]
Ki in Anabaena sp.: 80 mM for sucrose [Cumino 2001]
KM in Anabaena sp.: 0.35 mM for sucrose 6-phosphate [Cumino 2001]
Specific activity in Anabaena sp.: 15.66 µmol/min/mg (purified enzyme) [Cumino 2001]
Subunits in Anabaena sp.: monomer (1 * 28000, native enzyme, SDS-PAGE, 1 * 28034, native enzyme, amino acid sequence calculation, 1 * 32000, recombinant His-tagged enzyme, SDS-PAGE) [Cumino 2001]
Molecular weight in Anabaena sp.: 26000-27000 Da (native enzyme, gel filtration) [Cumino 2001]; 28000 Da (1 * 28000, native enzyme, SDS-PAGE, 1 * 28034, native enzyme, amino acid sequence calculation, 1 * 32000, recombinant His-tagged enzyme, SDS-PAGE) [Cumino 2001]; 28034 Da (1 * 28000, native enzyme, SDS-PAGE, 1 * 28034, native enzyme, amino acid sequence calculation, 1 * 32000, recombinant His-tagged enzyme, SDS-PAGE) [Cumino 2001]; 32000 Da (1 * 28000, native enzyme, SDS-PAGE, 1 * 28034, native enzyme, amino acid sequence calculation, 1 * 32000, recombinant His-tagged enzyme, SDS-PAGE) [Cumino 2001]
pH optimum in Anabaena sp.: 6.5 [Cumino 2001]
Cloning in Anabaena sp.: DNA and amino acid sequence determination and analysis, expression in Escherichia coli DH5alpha as His-tagged enzyme [Cumino 2001]
Purification in Anabaena sp.: recombinant enzyme from Escherichia coli partially, and native for strain PCC 7120 3260fold [Cumino 2001]
Names used in Anabaena sp.: sucrose-phosphate phosphatase [Cumino 2001]

Protein in Synechocystis sp.: strain PCC6803 [Fieulaine 2005]; strain PCC 6803 [Fieulaine 2007]
Reaction and mechanism in Synechocystis sp.: sucrose 6F-phosphate + H2O = sucrose + phosphate (catalytic reaction is initiated by a nucleophilic attack on the substrate by Asp9 and involves formation of a covalent phospho-Asp9-enzyme intermediate) [Fieulaine 2005]
Natural substrates and products in Synechocystis sp.: sucrose 6-phosphate + H2O -> sucrose + phosphate [Fieulaine 2007]
Inhibitors (-) in Synechocystis sp.: 4-nitrophenyl-alpha-L-galactopyranoside [Fieulaine 2007]; cellobiose [Fieulaine 2007]; D-glucose [Fieulaine 2007]; maltose [Fieulaine 2007]; not inhibited by D-fructose or D-galactose [Fieulaine 2007]; sucrose (the enzyme is competitively inhibited by sucrose) [Fieulaine 2007]; trehalose [Fieulaine 2007]
Ki in Synechocystis sp.: 26 mM for trehalose [Fieulaine 2007]; 100 mM for cellobiose [Fieulaine 2007]; 100 mM for maltose [Fieulaine 2007]; 161 mM for sucrose [Fieulaine 2007]; 354 mM for D-glucose [Fieulaine 2007]
IC50 in Synechocystis sp.: 8 mM for 4-nitrophenyl-alpha-L-galactopyranoside (uncompetitive inhibition) [Fieulaine 2007]
Crystal structure in Synechocystis sp.: enzyme alone and in complex with various ligands, protein consists of a core domain containing the catalytic site and a smaller cap domain that contains a glucose binding site [Fieulaine 2005]
Names used in Synechocystis sp.: SPP [Fieulaine 2007]

Protein in Methylobacillus flagellatus: studied in [But 2013]
Natural substrates and products in Methylobacillus flagellatus: sucrose 6-phosphate + H2O -> sucrose + phosphate [But 2013]
Metals and ions in Methylobacillus flagellatus: Mg2+ (dependent on, the optimal ion concentration is 17.5 mM) [But 2013]
Activators (+) in Methylobacillus flagellatus: ATP (148% activity at 5 mM) [But 2013]; D-fructose 1,6-bisphosphate (124% activity at 5 mM) [But 2013]
Inhibitors (-) in Methylobacillus flagellatus: AMP (68% residual activity at 5 mM) [But 2013]; D-Fructose 1-phosphate (62% residual activity at 5 mM) [But 2013]; D-glucose 6-phosphate (67% residual activity at 5 mM) [But 2013]; D-ribose 5-phosphate (9% residual activity at 5 mM) [But 2013]; not inhibited by D-glucose 1-phosphate, D-fructose, and sucrose [But 2013]; phosphate (complete inhibition at 5 mM) [But 2013]
KM in Methylobacillus flagellatus: 0.19 mM for sucrose 6-phosphate (at pH 6.5 and 45°C) [But 2013]
Subunits in Methylobacillus flagellatus: homotetramer (4 * 84000, SDS-PAGE) [But 2013]
Molecular weight in Methylobacillus flagellatus: 84000 Da (4 * 84000, SDS-PAGE) [But 2013]; 336000 Da (gel filtration) [But 2013]
pH optimum in Methylobacillus flagellatus: 6.5 [But 2013]
Temperature optimum in Methylobacillus flagellatus: 45 °C [But 2013]
Names used in Methylobacillus flagellatus: SPS/SPP (bifunctional enzyme with sucrose phosphate synthase/phosphatase activities) [But 2013]; sucrose 6-phosphate phosphohydrolase [But 2013]

Protein in Pisum sativum: studied in [Whitaker 1984, Hawker 1966]
Substrates and products in Pisum sativum: p-nitrophenyl phosphate + H2O -> 4-nitrophenol + phosphate (2.5% of the activity with sucrose 6-phosphate) [Whitaker 1984]; sucrose 6-phosphate + H2O -> sucrose + phosphate [Whitaker 1984, Hawker 1966]; p-nitrophenyl phosphate + H2O -> 4-nitrophenol + phosphate [Hawker 1966]
Metals and ions in Pisum sativum: Mg2+ (Km: 0.175 mM) [Whitaker 1984]; Mg2+ [Hawker 1966]
Inhibitors (-) in Pisum sativum: EDTA [Whitaker 1984, Hawker 1966]; maltose (100 mM, 27% inhibition) [Whitaker 1984]; sucrose (100 mM, 9% inhibition) [Whitaker 1984]; sucrose [Hawker 1966]
KM in Pisum sativum: 0.25 mM for sucrose 6-phosphate [Whitaker 1984]
Source tissue in Pisum sativum: shoot [Whitaker 1984, Hawker 1966]; seedling [Hawker 1966]
Subunits in Pisum sativum: dimer (2 * 55000, SDS-PAGE) [Whitaker 1984]
Molecular weight in Pisum sativum: 55000 Da (2 * 55000, SDS-PAGE) [Whitaker 1984]; 115000 Da (gel filtration) [Whitaker 1984]
pH optimum in Pisum sativum: 6.8 [Whitaker 1984]
Storage in Pisum sativum: -20°C, 10 mM HEPES buffer, pH 7, 50% glycerol, 1 mM dithiothreitol, stable [Whitaker 1984]

Protein in Zea mays: studied in [Hawker 1984, Hawker 1971, Downton 1973]; SPP1 (Q9FQ11) [Lunn 2000]
Reaction and mechanism in Zea mays: sucrose 6F-phosphate + H2O = sucrose + phosphate (N-terminal catalytic domain) [Lunn 2000]
Substrates and products in Zea mays: sucrose 6-phosphate + H2O -> sucrose + phosphate [Lunn 2000]
Inhibitors (-) in Zea mays: EDTA [Hawker 1984, Hawker 1971]; maltose [Hawker 1984, Hawker 1971]; sucrose [Hawker 1984, Hawker 1971]; melizitose [Hawker 1971]; turanose [Hawker 1971]
Specific activity in Zea mays: 0.37 µmol/min/mg (recombinant enzyme in extract of expressing Escherichia coli) [Lunn 2000]
Source tissue in Zea mays: leaf [Hawker 1984]; leaf glasshouse grown, situated in the mesophyll layer [Downton 1973]
Subunits in Zea mays: x * 47213, DNA sequence calculation [Lunn 2000]
Molecular weight in Zea mays: 47213 Da (x * 47213, DNA sequence calculation) [Lunn 2000]
Cloning in Zea mays: expression in Escherichia coli [Lunn 2000]
Names used in Zea mays: SPP [Lunn 2000]

Protein in Lactuca sativa: studied in [Echeverria E.; Salerno 1993]
Inhibitors (-) in Lactuca sativa: EDTA [Echeverria E.; Salerno 1993]; glucose (100 mM, 25% inhibition) [Echeverria E.; Salerno 1993]; maltose (100 mM, 56% inhibition) [Echeverria E.; Salerno 1993]; melizitose (100 mM, 33% inhibition) [Echeverria E.; Salerno 1993]; sucrose (200 mM, 41% inhibition) [Echeverria E.; Salerno 1993]
Localisation in Lactuca sativa: cytosol [Echeverria E.; Salerno 1993]; no activity detected in vacuole, chloroplast or mitochondria [Echeverria E.; Salerno 1993]
Source tissue in Lactuca sativa: leaf [Echeverria E.; Salerno 1993]
pH optimum in Lactuca sativa: 6-6.5 [Echeverria E.; Salerno 1993]
pH range in Lactuca sativa: 5.5-8 (pH 5.5: about 50% of maximal activity, pH 8.0: about 65% of maximal activity) [Echeverria E.; Salerno 1993]

Protein in Vicia faba: studied in [Hawker 1984, Hawker 1971]
Natural substrates and products in Vicia faba: catalyzes the synthesis of sucrose via sucrose phosphate [Hawker 1971]
Inhibitors (-) in Vicia faba: EDTA [Hawker 1984, Hawker 1971]; maltose [Hawker 1984, Hawker 1971]; sucrose [Hawker 1984, Hawker 1971]; melizitose [Hawker 1971]; turanose [Hawker 1971]
Source tissue in Vicia faba: cotyledon [Hawker 1971]; scutellum [Hawker 1971]; seed (germinating) [Hawker 1971]

Protein in Beta vulgaris: L. and L. cultivar Kawemono [Hawker 1987]; studied in [Hawker 1984]
Natural substrates and products in Beta vulgaris: the enzyme may be a part of the group translocator in the tonoplast [Hawker 1987]
Inhibitors (-) in Beta vulgaris: Ammonium molybdate [Hawker 1987]; vanadate (sodium vanadate) [Hawker 1987]
Localisation in Beta vulgaris: endoplasmic reticulum membrane (bound) [Hawker 1987]; vacuole (the enzyme is not tightly bound to tonoplast) [Hawker 1987]
Source tissue in Beta vulgaris: storage tissue [Hawker 1987]
pH optimum in Beta vulgaris: 7 [Hawker 1987]

Protein in Spinacia oleracea: studied in [Hawker 1984, Echeverria 1997]
Substrates and products in Spinacia oleracea: sucrose 6-phosphate + H2O -> sucrose + phosphate [Echeverria 1997]
Inhibitors (-) in Spinacia oleracea: EDTA [Hawker 1984]; maltose [Hawker 1984]; sucrose (100 mM, partial inhibition) [Hawker 1984]
KM in Spinacia oleracea: 0.105 mM for sucrose 6-phosphate [Echeverria 1997]
Source tissue in Spinacia oleracea: leaf [Hawker 1984, Echeverria 1997]
Names used in Spinacia oleracea: SPP [Echeverria 1997]; Suc-phosphate phosphatase [Echeverria 1997]

Protein in Coffea arabica: cv. Caturra, CCCA02 and CCCA12 [Privat 2008]
Substrates and products in Coffea arabica: analysis of gene expression patterns that support sucrose accumulation during grain maturation [Privat 2008]
Specific activity in Coffea arabica: mRNA abundance of the sucrose metabolism enzymes compared in Coffea arabica and robusta that are characterized by different sucrose contents in mature grain, expression of CcSP1 stronger in Coffea arabica than in Coffea robusta during advanced stages of grain development [Privat 2008]
Source tissue in Coffea arabica: fruit (mRNA expression in, advanced stages of grain development) [Privat 2008]; leaf (mRNA expression in) [Privat 2008]
Molecular weight in Coffea arabica: 46700 Da (deduced from sequence) [Privat 2008]
Names used in Coffea arabica: CcSP1 [Privat 2008]; sucrose phosphatase 1 [Privat 2008]

Protein in Coffea canephora: SP1 (A7IZK6) (var. robusta FRT64 and FRT05) [Privat 2008]
Substrates and products in Coffea canephora: analysis of gene expression patterns that support sucrose accumulation during grain maturation [Privat 2008]
Specific activity in Coffea canephora: mRNA abundance of the sucrose metabolism enzymes compared at different developmental stages in Coffea arabica and robusta grains that are characterized by different sucrose contents in mature grain, Coffea robusta accumulates less sucrose than Coffea arabica, Coffea robusta has a low CcSPS1 expression at the final stages of grain development, less capacity for sucrose re-synthesis [Privat 2008]
Source tissue in Coffea canephora: fruit (mRNA expression in, advanced stages of grain development) [Privat 2008]; leaf (mRNA expression in) [Privat 2008]
Molecular weight in Coffea canephora: 46700 Da (deduced from sequence) [Privat 2008]
Names used in Coffea canephora: CcSP1 [Privat 2008]; sucrose phosphatase 1 [Privat 2008]

Protein in Citrullus lanatus: studied in [Hawker 1984]
Inhibitors (-) in Citrullus lanatus: EDTA [Hawker 1984]; sucrose (100 mM, partial inhibition) [Hawker 1984]
Source tissue in Citrullus lanatus: ovary [Hawker 1984]; stigma [Hawker 1984]; style [Hawker 1984]

Protein in Hordeum vulgare: studied in [Hawker 1984, Hawker 1966]
Inhibitors (-) in Hordeum vulgare: EDTA [Hawker 1984, Hawker 1966]; sucrose (100 mM, partial inhibition) [Hawker 1984]; sucrose [Hawker 1966]
Source tissue in Hordeum vulgare: leaf [Hawker 1984, Hawker 1966]; seedling [Hawker 1966]

Protein in Ricinus communis: studied in [Hawker 1984, Hawker 1971]
Inhibitors (-) in Ricinus communis: EDTA [Hawker 1984, Hawker 1971]; maltose [Hawker 1984, Hawker 1971]; sucrose [Hawker 1984, Hawker 1971]; melizitose [Hawker 1971]; turanose [Hawker 1971]

Protein in Solanum tuberosum: studied in [Hawker 1966]; SPP2 (A7LH87), SPP1 (A7LH88) (SPP2 (A7LH87): SPP2; cultivar Solara; SPP1 (A7LH88): fragment, SPP1; cultivar Solara) [Chen 2008]
Substrates and products in Solanum tuberosum: sucrose 6-phosphate + H2O -> sucrose + phosphate [Chen 2008]
Source tissue in Solanum tuberosum: tuber [Hawker 1966, Chen 2008]
Names used in Solanum tuberosum: SPP1 [Chen 2008]; SPP2 [Chen 2008]

Protein in Vitis sp.: studied in [Hawker 1971]
Inhibitors (-) in Vitis sp.: EDTA [Hawker 1971]; maltose [Hawker 1971]; melizitose [Hawker 1971]; sucrose [Hawker 1971]; turanose [Hawker 1971]

Protein in Nephrolepis cordifolia / Pinus radiata / Platycladus orientalis: studied in [Hawker 1984]
Inhibitors (-) in Nephrolepis cordifolia / Pinus radiata / Platycladus orientalis: EDTA [Hawker 1984]; maltose [Hawker 1984]; sucrose (100 mM, partial inhibition) [Hawker 1984]
Source tissue in Nephrolepis cordifolia / Pinus radiata / Platycladus orientalis: leaf [Hawker 1984]

Protein in Asclepias rotundifolia / Malus domestica / Manihot esculenta / Vitis vinifera: studied in [Hawker 1984]
Inhibitors (-) in Asclepias rotundifolia / Malus domestica / Manihot esculenta / Vitis vinifera: maltose [Hawker 1984]; sucrose (100 mM, partial inhibition) [Hawker 1984]
Source tissue in Asclepias rotundifolia / Malus domestica / Manihot esculenta / Vitis vinifera: leaf [Hawker 1984]

Protein in Bryum sp. / Funaria hygrometrica / Lunularia cruciata / Ulva australis: studied in [Hawker 1984]
Inhibitors (-) in Bryum sp. / Funaria hygrometrica / Lunularia cruciata / Ulva australis: EDTA [Hawker 1984]; maltose [Hawker 1984]; sucrose (100 mM, partial inhibition) [Hawker 1984]

Protein in Nicotiana tabacum: studied in [Hawker 1984, Hawker 1967]; transgenic plants with reduced enzyme levels due to a RNA interference strategy [Chen 2005]
Source tissue in Nicotiana tabacum: leaf [Hawker 1984, Hawker 1967]
Variants in Nicotiana tabacum: transgenic plants with reduced enzyme levels due to a RNA interference strategy, plants with less than 10% of wild-type activity display inhibition of photosynthesis, chlorosis, and reduced growth rates. They have strongly reduced levels of sucrose and hexoses but contain 3-5 times more starch than controls [Chen 2005]

Protein in Triticum aestivum: studied in [Hawker 1984]
Inhibitors (-) in Triticum aestivum: EDTA [Hawker 1984]; sucrose (100 mM, partial inhibition) [Hawker 1984]
Source tissue in Triticum aestivum: leaf [Hawker 1984]

Protein in Calotropis procera / Euphorbia lathyris / Pyrus communis: studied in [Hawker 1984]
Inhibitors (-) in Calotropis procera / Euphorbia lathyris / Pyrus communis: sucrose (100 mM, partial inhibition) [Hawker 1984]
Source tissue in Calotropis procera / Euphorbia lathyris / Pyrus communis: leaf [Hawker 1984]

Protein in [Mannheimia] succiniciproducens: sacC (Q65U44) [Lee 2010]
Names used in [Mannheimia] succiniciproducens: MS0909 [Lee 2010]; sucrose 6-phosphate hydrolase [Lee 2010]

Protein in Avena sativa: studied in [Hawker 1966]
Source tissue in Avena sativa: seedling [Hawker 1966]

Protein in Pastinaca sativa: studied in [Hawker 1966]
Source tissue in Pastinaca sativa: root [Hawker 1966]

Protein in Medicago sativa: Q66PN2 [Aleman 2010]
Names used in Medicago sativa: sucrose phosphate phosphatase [Aleman 2010]

Protein in no activity in Agaricus campestris / no activity in Asparagopsis taxiformis / no activity in Cystophora subfarcinata / no activity in Ecklonia radiata / no activity in Hormosira banksii / no activity in Saccharomyces cerevisiae / Secale cereale: studied in [Hawker 1984]

Protein in Saccharum robustum / Saccharum spontaneum: studied in [Hawker 1967]

References:
[Hawker 1975] Hawker, J.S.; Hatch, M.D. Sucrose-phosphate phosphohydrolase (sucrose phosphatase) from plants (1975), Methods Enzymol., 42C, 341-347.
[Hawker 1987] Hawker, J.S.; Smith, G.M.; Phillips, H.; Wiskich, J.T. Sucrose phosphatase associated with vacuole preparations from red beet, sugar beet, and immature sugarcane stem (1987), Plant Physiol., 84, 1281-1285.
[Whitaker 1984] Whitaker, D.P. Purification and properties of sucrose-6-phosphatase from Pisum sativum shoots (1984), Phytochemistry, 23, 2429-2430.
[Hawker 1984] Hawker, J.S.; Smith, G.M. Occurence of sucrose phosphatase in vascular and non-vascular plants (1984), Phytochemistry, 23, 245-249.
[Hawker 1966] Hawker, J.S.; Hatch, M.D. A specific sucrose phosphatase from plant tissues (1966), Biochem. J., 99, 102-107.
[Hawker 1967] Hawker, J.S. Inhibition of sucrose phosphatase by sucrose (1967), Biochem. J., 102, 401-406.
[Hawker 1971] Hawker, J.S. Enzymes concerned with sucrose synthesis and transformations in seeds of maize, broad bean and castor bean (1971), Phytochemistry, 10, 2313-2322.
[Downton 1973] Downton, W.J.S.; Hawker, J.S Enzymes of starch and sucrose metabolism in Zea mays leaves (1973), Phytochemistry, 12, 1551-1556.
[Echeverria 1994] Echeverria, E.; Salerno, G. Properties of sucrose-phosphate phosphatase from rice (Oryza sativa) leaves (1994), Plant Sci., 96, 15-19.
[Echeverria E.; Salerno 1993] Echeverria E.; Salerno, G. Intracellular localization of sucrose-phosphate phosphatase in photosynthetic cells of lettuce (Lactuca sativa) (1993), Physiol. Plant., 88, 434-438.
[Echeverria 1997] Echeverria, E.; Salvucci, M.E.; Gonzalez, P.; Paris, G.; Salerno, G. Physical and kinetic evidence for an association between sucrose-phosphate synthase and sucrose-phosphate phosphatase (1997), Plant Physiol., 115, 223-227.
[Cumino 2001] Cumino, A.; Ekeroth, C.; Salerno, G.L. Sucrose-phosphate phosphatase from Anabaena sp. strain PCC 7120: isolation of the protein and gene revealed significant structural differences from the higher-plant enzyme (2001), Planta, 214, 250-256.
[Lunn 2000] Lunn, J.E.; Ashton, A.R.; Hatch, M.D.; Heldt, H.W. Purification, molecular cloning, and sequence analysis of sucrose-6F-phosphate phosphohydrolase from plants (2000), Proc. Natl. Acad. Sci. USA, 97, 12914-12919.
[Fieulaine 2005] Fieulaine, S.; Lunn, J.E.; Borel, F.; Ferrer, J.L. The structure of a cyanobacterial sucrose-phosphatase reveals the sugar tongs that release free sucrose in the cell (2005), Plant Cell, 17, 2049-2058.
[Chen 2005] Chen, S.; Hajirezaei, M.; Peisker, M.; Tschiersch, H.; Sonnewald, U.; Bornke, F. Decreased sucrose-6-phosphate phosphatase level in transgenic tobacco inhibits photosynthesis, alters carbohydrate partitioning, and reduces growth (2005), Planta, 221, 479-492.
[Chen 2008] Chen, S.; Hajirezaei, M.R.; Zanor, M.I.; Hornyik, C.; Debast, S.; Lacomme, C.; Fernie, A.R.; Sonnewald, U.; Boernke, F. RNA interference-mediated repression of sucrose-phosphatase in transgenic potato tubers (Solanum tuberosum) strongly affects the hexose-to-sucrose ratio upon cold storage with only minor effects on total soluble carbohydrate accumulation (2008), Plant Cell Environ., 31, 165-176.
[Fieulaine 2007] Fieulaine, S.; Lunn, J.E.; Ferrer, J. Crystal structure of a cyanobacterial sucrose-phosphatase in complex with glucose-containing disaccharides (2007), Proteins Struct. Funct. Bioinform., 68, 796-801.
[Privat 2008] Privat, I.; Foucrier, S.; Prins, A.; Epalle, T.; Eychenne, M.; Kandalaft, L.; Caillet, V.; Lin, C.; Tanksley, S.; Foyer, C.; McCarthy, J.; New Phytol. 178, 781-797 (2008) Differential regulation of grain sucrose accumulation and metabolism in Coffea arabica (Arabica) and Coffea canephora (Robusta) revealed through gene expression and enzyme activity analysis
[Lee 2010] Lee, J.W.; Choi, S.; Kim, J.M.; Lee, S.Y. Mannheimia succiniciproducens phosphotransferase system for sucrose utilization (2010), Appl. Environ. Microbiol., 76, 1699-1703.
[Aleman 2010] Aleman, L.; Ortega, J.L.; Martinez-Grimes, M.; Seger, M.; Holguin, F.O.; Uribe, D.J.; Garcia-Ibilcieta, D.; Sengupta-Gopalan, C. Nodule-enhanced expression of a sucrose phosphate synthase gene member (MsSPSA) has a role in carbon and nitrogen metabolism in the nodules of alfalfa (Medicago sativa L.) (2010), Planta, 231, 233-244.
[But 2013] But, S.Y.; Khmelenina, V.N.; Reshetnikov, A.S.; Trotsenko, Y.A. Bifunctional sucrose phosphate synthase/phosphatase is involved in the sucrose biosynthesis by Methylobacillus flagellatus KT (2013), FEMS Microbiol. Lett., 347, 43-51.
[Maloney 2015] Maloney, V.J.; Park, J.Y.; Unda, F.; Mansfield, S.D. Sucrose phosphate synthase and sucrose phosphate phosphatase interact in planta and promote plant growth and biomass accumulation (2015), J. Exp. Bot., 66, 4383-4394 .
[Albi 2016] Albi, T.; Ruiz, M.T.; de Los Reyes, P.; Valverde, F.; Romero, J.M.; PLoS ONE 11, e0166308 (2016) Characterization of the sucrose phosphate phosphatase (SPP) isoforms from Arabidopsis thaliana and role of the S6PPc domain in dimerization